Cadmium Chloride (part 30 of 32)
Homo sapiens, Comparative Toxicogenomics Database, MeSH D019256

- Cadmium Chloride results in increased lipid oxidation, in Hep G2 Cells (PMID 28422390)
- [Cadmium Chloride results in increased lipid oxidation] which results in increased abundance of Malondialdehyde, in Hep G2 Cells (PMID 28422390)
- naringin inhibits the reaction [Cadmium Chloride results in increased lipid oxidation], in Hep G2 Cells (PMID 28422390)
- naringin inhibits the reaction [[Cadmium Chloride results in increased lipid oxidation] which results in increased abundance of Malondialdehyde], in Hep G2 Cells (PMID 28422390)
- 1,2-bis(2-aminophenoxy)ethane N,N,N',N'-tetraacetic acid acetoxymethyl ester inhibits the reaction [[Cadmium Chloride results in increased abundance of Cadmium] which results in increased lysosomal lumen pH elevation], in Hep G2 Cells, Lysosomes (PMID 34516972)
- 2-aminoethoxydiphenyl borate inhibits the reaction [[Cadmium Chloride results in increased abundance of Cadmium] which results in increased lysosomal lumen pH elevation], in Hep G2 Cells, Lysosomes (PMID 34516972)
- [Cadmium Chloride results in increased abundance of Cadmium] which results in increased lysosomal lumen pH elevation, in Hep G2 Cells, Lysosomes (PMID 34516972)
- 2-aminoethoxydiphenyl borate promotes the reaction [Cadmium Chloride results in increased lysosome organization], in Embryo, Mammalian, Liver, Cell Line (PMID 25639782)
- Cadmium Chloride results in increased lysosome organization, in Embryo, Mammalian, Liver, Cell Line (PMID 25639782)
- chloroquine diphosphate inhibits the reaction [Cadmium Chloride results in increased lysosome organization], in Embryo, Mammalian, Liver, Cell Line (PMID 25639782)
- [Cadmium Chloride results in increased abundance of Cadmium] which results in increased macrophage activation, in THP-1 Cells (PMID 32917723)
- [Cadmium Chloride results in increased abundance of Cadmium] which results in decreased mammary stem cell proliferation, in Mammary Glands, Human, Cells, Cultured (PMID 29741670)
- [Benzo(a)pyrene co-treated with Cadmium Chloride co-treated with sodium arsenite] results in increased micronucleus organization, in Hep G2 Cells (PMID 29502740)
- [Benzo(a)pyrene co-treated with Cadmium Chloride] results in increased micronucleus organization, in Hep G2 Cells (PMID 29502740)
- [Benzo(a)pyrene co-treated with lead acetate co-treated with Cadmium Chloride] results in increased micronucleus organization, in Hep G2 Cells (PMID 29502740)
- [Cadmium Chloride co-treated with sodium arsenite] results in increased micronucleus organization, in Hep G2 Cells (PMID 29502740)
- [[Cadmium Chloride results in increased abundance of Cadmium] co-treated with [Mercuric Chloride results in increased abundance of Mercury]] promotes the reaction [[sodium arsenite results in increased abundance of Arsenic] which results in increased mitochondrial depolarization], in Hep G2 Cells (PMID 33497711)
- [[Cadmium Chloride results in increased abundance of Cadmium] co-treated with [sodium arsenite results in increased abundance of Arsenic]] promotes the reaction [[Mercuric Chloride results in increased abundance of Mercury] which results in increased mitochondrial depolarization], in Hep G2 Cells (PMID 33497711)
- [[Cadmium Chloride results in increased abundance of Cadmium] which affects regulation of mitochondrial membrane potential] which results in increased mitochondrial depolarization, in THP-1 Cells, Macrophages, Mitochondria (PMID 26370970)
- [Cadmium Chloride results in increased abundance of Cadmium] which results in increased mitochondrial depolarization, in A549 Cells, Mitochondria (PMID 34481905)
- [Cadmium Chloride results in increased abundance of Cadmium] which results in increased mitochondrial depolarization, in Hep G2 Cells, Mitochondria (PMID 33497711)
- [Cadmium Chloride results in increased abundance of Cadmium] which results in increased mitochondrial depolarization, in THP-1 Cells, Macrophages, Mitochondria (PMID 26370970)
- Deoxyglucose inhibits the reaction [[Cadmium Chloride results in increased abundance of Cadmium] which results in increased mitochondrial depolarization], in A549 Cells, Mitochondria (PMID 34481905)
- [[sodium arsenite results in increased abundance of Arsenic] co-treated with [Mercuric Chloride results in increased abundance of Mercury]] promotes the reaction [[Cadmium Chloride results in increased abundance of Cadmium] which results in increased mitochondrial depolarization], in Hep G2 Cells (PMID 33497711)
- Cadmium Chloride affects mitochondrion organization, in Hep G2 Cells, Mitochondria (PMID 25159133)
- [Cadmium Chloride results in increased abundance of Cadmium] which results in decreased mitochondrion organization, in A549 Cells, Mitochondria (PMID 34481905)
- HMGA2 protein affects the reaction [[Cadmium Chloride results in increased abundance of Cadmium] which results in decreased mitochondrion organization], in A549 Cells, Mitochondria (PMID 34481905)
- Melatonin inhibits the reaction [Cadmium Chloride affects mitochondrion organization], in Hep G2 Cells, Mitochondria (PMID 25159133)
- sirtinol inhibits the reaction [Melatonin inhibits the reaction [Cadmium Chloride affects mitochondrion organization]], in Hep G2 Cells, Mitochondria (PMID 25159133)
- BNIP3L protein affects the reaction [[Cadmium Chloride results in increased abundance of Cadmium] which results in increased mitophagy], in HeLa Cells (PMID 32142837)
- [Cadmium Chloride results in increased abundance of Cadmium] which results in increased mitophagy, in HeLa Cells (PMID 32142837)
- [Cadmium Chloride results in increased abundance of Cadmium] which results in increased mitophagy, in Fibroblasts, Cell Line, Transformed (PMID 32142837)
- [Cadmium Chloride results in increased abundance of Cadmium] which affects mitotic cell cycle, in Prostate, Epithelial Cells, Cell Line (PMID 28176351)
- [Cadmium Chloride results in increased abundance of Cadmium] which affects mitotic cell cycle, in MCF-7 Cells (PMID 31689473)
- [[Cadmium Chloride results in increased abundance of Cadmium] which affects mitotic cell cycle] which affects mitotic S phase, in Prostate, Epithelial Cells, Cell Line (PMID 28176351)
- [[Cadmium Chloride results in increased abundance of Cadmium] which affects mitotic cell cycle] which results in increased mitotic S phase, in MCF-7 Cells (PMID 31689473)
- 4-(6-bromo-1,3-benzodioxol-5-yl)-3a,4,5,9b-3H-cyclopenta(c)quinoline inhibits the reaction [[[Cadmium Chloride results in increased abundance of Cadmium] which affects mitotic cell cycle process] which results in increased mitotic S phase], in Uterus, Cell Line, Tumor (PMID 31468104)
- [Cadmium Chloride co-treated with Benzo(a)pyrene] affects mitotic cell cycle process, in Hep G2 Cells (PMID 29502740)
- [Cadmium Chloride co-treated with Benzo(a)pyrene co-treated with lead acetate] affects mitotic cell cycle process, in Hep G2 Cells (PMID 29502740)
- [Cadmium Chloride results in increased abundance of Cadmium] which affects mitotic cell cycle process, in Uterus, Cell Line, Tumor (PMID 31468104)
- [[Cadmium Chloride results in increased abundance of Cadmium] which affects mitotic cell cycle process] which results in increased mitotic S phase, in Uterus, Cell Line, Tumor (PMID 31468104)
- ESR1 protein alternative form affects the reaction [[[Cadmium Chloride results in increased abundance of Cadmium] which affects mitotic cell cycle process] which results in increased mitotic S phase], in Uterus, Cell Line, Tumor (PMID 31468104)
- GPER1 protein affects the reaction [[[Cadmium Chloride results in increased abundance of Cadmium] which affects mitotic cell cycle process] which results in increased mitotic S phase], in Uterus, Cell Line, Tumor (PMID 31468104)
- [sodium arsenite co-treated with Benzo(a)pyrene co-treated with Cadmium Chloride] affects mitotic cell cycle process, in Hep G2 Cells (PMID 29502740)
- [sodium arsenite co-treated with Cadmium Chloride] affects mitotic cell cycle process, in Hep G2 Cells (PMID 29502740)
- [sodium arsenite co-treated with Cadmium Chloride co-treated with lead acetate] affects mitotic cell cycle process, in Hep G2 Cells (PMID 29502740)
- Cadmium Chloride results in decreased monodehydroascorbate reductase (NADH) activity, in Erythrocytes (PMID 37336463)
- vanillin inhibits the reaction [Cadmium Chloride results in decreased monodehydroascorbate reductase (NADH) activity], in Erythrocytes (PMID 37336463)
- ABCB6 protein inhibits the reaction [[HMT-1 gene mutant form results in increased susceptibility to Cadmium Chloride] which results in decreased multicellular organism development], in Animal Structures (PMID 31053883)
- [Cadmium Chloride results in increased abundance of Cadmium] which results in increased necrotic cell death, in U937 Cells (PMID 28949029)
- [Cadmium Chloride results in increased abundance of Cadmium] which results in increased necrotic cell death, in THP-1 Cells, Macrophages (PMID 26370970)
- fenvalerate inhibits the reaction [[Cadmium Chloride results in increased abundance of Cadmium] which results in increased necrotic cell death], in U937 Cells (PMID 28949029)
- Cadmium Chloride results in increased negative regulation of apoptotic process, in Skin, Melanocytes, Cell Line, Tumor (PMID 25448810)
- Cadmium Chloride results in increased negative regulation of apoptotic process, in Prostate, Epithelial Cells, Cell Line, Transformed (PMID 32512071)
- Cadmium Chloride results in increased negative regulation of apoptotic process, in Prostate, Cell Line, Tumor (PMID 32512071)
- Cadmium Chloride results in increased negative regulation of apoptotic process, in Bronchi, Epithelial Cells, Cell Line, Transformed (PMID 34520792)
- CASP8 inhibits the reaction [Cadmium Chloride results in increased negative regulation of apoptotic process], in Skin, Melanocytes, Cell Line, Tumor (PMID 25448810)
- MEG3 mRNA inhibits the reaction [Cadmium Chloride results in increased negative regulation of apoptotic process], in Bronchi, Epithelial Cells, Cell Line, Transformed (PMID 34520792)
- Cadmium Chloride results in increased negative regulation of cell cycle phase transition, in Epidermis, Keratinocytes, Cell Line (PMID 38174414)
- Cadmium Chloride results in increased negative regulation of cell growth, in Hep G2 Cells (PMID 26365678)
- Thioctic Acid inhibits the reaction [Cadmium Chloride results in increased negative regulation of cell growth], in Hep G2 Cells (PMID 26365678)
- Cadmium Chloride results in increased negative regulation of cell population proliferation, in Hep G2 Cells (PMID 28422390)
- Cadmium Chloride results in increased negative regulation of cell population proliferation, in Kidney, Kidney Tubules, Proximal, Cell Line (PMID 28651161)
- GJA1 promotes the reaction [Cadmium Chloride results in increased negative regulation of cell population proliferation], in Kidney, Kidney Tubules, Proximal, Cell Line (PMID 28651161)
- naringin inhibits the reaction [Cadmium Chloride results in increased negative regulation of cell population proliferation], in Hep G2 Cells (PMID 28422390)
- Cadmium Chloride results in increased negative regulation of cellular metabolic process, in Kidney Tubules, Proximal, Epithelial Cells, Cell Line, Transformed (PMID 35122928)
- sulforaphane inhibits the reaction [Cadmium Chloride results in increased negative regulation of cellular metabolic process], in Kidney Tubules, Proximal, Epithelial Cells, Cell Line, Transformed (PMID 35122928)
- tin protoporphyrin IX inhibits the reaction [Cadmium Chloride results in increased negative regulation of cellular metabolic process], in Kidney Tubules, Proximal, Epithelial Cells, Cell Line, Transformed (PMID 35122928)
- [[Cadmium Chloride results in increased abundance of Cadmium] which co-treated with Gemcitabine] results in increased negative regulation of DNA repair, in Lung, Bronchi, Epithelial Cells, Cell Line, Transformed (PMID 31390735)
- [[Cadmium Chloride results in increased abundance of Cadmium] which co-treated with Vinorelbine] results in increased negative regulation of DNA repair, in Lung, Bronchi, Epithelial Cells, Cell Line, Transformed (PMID 31390735)
- 7-methyl-5-(1-((3-(trifluoromethyl)phenyl)acetyl)-2,3-dihydro-1H-indol-5-yl)-7H-pyrrolo(2,3-d)pyrimidin-4-amine inhibits the reaction [[Cadmium Chloride results in increased abundance of Cadmium] which results in increased negative regulation of endoplasmic reticulum calcium ion concentration], in Hep G2 Cells, Endoplasmic Reticulum (PMID 37300854)
- [Cadmium Chloride results in increased abundance of Cadmium] which results in increased negative regulation of endoplasmic reticulum calcium ion concentration, in Hep G2 Cells, Endoplasmic Reticulum (PMID 37300854)
- Cadmium Chloride results in increased negative regulation of G1/S transition of mitotic cell cycle, in Kidney, Kidney Tubules, Proximal, Cell Line (PMID 28651161)
- Cadmium Chloride results in increased negative regulation of histone H3-K4 methylation, in Hep G2 Cells (PMID 26314618)
- Cadmium Chloride results in increased negative regulation of histone H3-K9 methylation, in Hep G2 Cells (PMID 26314618)
- Cadmium Chloride results in increased negative regulation of mitochondrial membrane potential, in Human Umbilical Vein Endothelial Cells (PMID 39778856)
- 3-methyladenine inhibits the reaction [Cadmium Chloride results in increased negative regulation of mitotic cell cycle], in A549 Cells (PMID 29179951)
- ATG4A protein affects the reaction [Cadmium Chloride results in increased negative regulation of mitotic cell cycle], in A549 Cells (PMID 29179951)
- [Cadmium Chloride co-treated with Fluorouracil] results in increased negative regulation of mitotic cell cycle, in MCF-7 Cells (PMID 23941782)
- Cadmium Chloride results in increased negative regulation of mitotic cell cycle, in MCF-7 Cells (PMID 23941782)
- Cadmium Chloride results in increased negative regulation of mitotic cell cycle, in A549 Cells (PMID 29179951)
- 18alpha-glycyrrhetinic acid inhibits the reaction [Cadmium Chloride results in increased negative regulation of protein kinase B signaling], in Kidney Tubules, Proximal, Cell Line (PMID 29444456)
- AKT activator SC79 inhibits the reaction [Cadmium Chloride results in increased negative regulation of protein kinase B signaling], in Kidney Tubules, Proximal, Cell Line (PMID 29444456)
- Cadmium Chloride results in increased negative regulation of protein kinase B signaling, in Kidney Tubules, Proximal, Cell Line (PMID 29444456)
- Cadmium Chloride results in increased negative regulation of superoxide dismutase activity, in Hep G2 Cells (PMID 28422390)
- naringin inhibits the reaction [Cadmium Chloride results in increased negative regulation of superoxide dismutase activity], in Hep G2 Cells (PMID 28422390)
- Cadmium Chloride results in increased negative regulation of tyrosine phosphorylation of STAT protein, in Kidney Tubules, Proximal, Epithelial Cells, Cell Line (PMID 33813002)
- [Cadmium Chloride results in increased negative regulation of tyrosine phosphorylation of STAT protein] which results in decreased phosphorylation of and results in decreased activity of STAT3 protein, in Kidney Tubules, Proximal, Epithelial Cells, Cell Line (PMID 33813002)
- Cadmium Chloride results in decreased neural crest cell migration, in Neural Stem Cells, Cell Line (PMID 26238599)
- Cadmium Chloride results in increased nitric oxide biosynthetic process, in Skin, Fibroblasts, Cell Line (PMID 24527689)
- Cadmium Chloride results in increased nitric oxide biosynthetic process, in Lung, Fibroblasts, Cell Line (PMID 24527689)
- Cadmium Chloride affects nitric oxide metabolic process, in Erythrocytes (PMID 37336463)
- [Cadmium Chloride affects nitric oxide metabolic process] which results in increased abundance of Nitric Oxide, in Erythrocytes (PMID 37336463)
- vanillin inhibits the reaction [[Cadmium Chloride affects nitric oxide metabolic process] which results in increased abundance of Nitric Oxide], in Erythrocytes (PMID 37336463)
- [Cadmium Chloride results in increased abundance of Cadmium] which affects nucleoside metabolic process, in Adipocytes, Cells, Cultured (PMID 35301059)
- [[Cadmium Chloride results in increased abundance of Cadmium] which affects nucleoside metabolic process] which results in decreased abundance of Adenosine, in Adipocytes, Cells, Cultured (PMID 35301059)
- [[Cadmium Chloride results in increased abundance of Cadmium] which affects nucleoside metabolic process] which results in decreased abundance of Uridine, in Adipocytes, Cells, Cultured (PMID 35301059)
- Cadmium Chloride affects nucleosome organization, in Kidney Tubules, Epithelial Cells, Cell Line, Transformed (PMID 23673518)
- FOXO3 protein affects the reaction [Cadmium Chloride affects nucleosome organization], in Kidney Tubules, Epithelial Cells, Cell Line, Transformed (PMID 23673518)
- [Cadmium Chloride results in increased abundance of Cadmium] which affects nucleotide metabolic process, in Adipocytes, Cells, Cultured (PMID 35301059)
- [[Cadmium Chloride results in increased abundance of Cadmium] which affects nucleotide metabolic process] which results in decreased abundance of Cytidine, in Adipocytes, Cells, Cultured (PMID 35301059)
- [[Cadmium Chloride results in increased abundance of Cadmium] which affects nucleotide metabolic process] which results in decreased abundance of Deoxycytidine, in Adipocytes, Cells, Cultured (PMID 35301059)
- [[Cadmium Chloride results in increased abundance of Cadmium] which affects nucleotide metabolic process] which results in decreased abundance of Hypoxanthine, in Adipocytes, Cells, Cultured (PMID 35301059)
- Cadmium Chloride affects nucleus organization, in Kidney Tubules, Proximal, Cell Line, Tumor (PMID 24291162)
- [Cadmium Chloride results in increased abundance of Cadmium] which results in decreased nucleus organization, in U937 Cells, Cell Nucleus (PMID 28949029)
- fenvalerate inhibits the reaction [[Cadmium Chloride results in increased abundance of Cadmium] which results in decreased nucleus organization], in U937 Cells, Cell Nucleus (PMID 28949029)
- [Cadmium Chloride results in increased abundance of Cadmium] which results in decreased ossification, in Bone Marrow, Mesenchymal Stem Cells, Cells, Cultured (PMID 32522577)
- MIR143 mRNA affects the reaction [[Cadmium Chloride results in increased abundance of Cadmium] which results in decreased ossification], in Bone Marrow, Mesenchymal Stem Cells, Cells, Cultured (PMID 32522577)
- BMP4 protein inhibits the reaction [[Cadmium Chloride results in increased abundance of Cadmium] which results in decreased osteoblast differentiation], in Bone Marrow, Mesenchymal Stem Cells, Cells, Cultured (PMID 36453845)
- [Cadmium Chloride results in increased abundance of Cadmium] which results in decreased osteoblast differentiation, in Bone Marrow, Mesenchymal Stem Cells, Cells, Cultured (PMID 36453845)
- [Cadmium Chloride results in increased abundance of Cadmium] which affects oxidative phosphorylation, in A549 Cells (PMID 34481905)
- [Cadmium Chloride results in increased abundance of Cadmium] which results in increased oxidative phosphorylation, in Embryo, Mammalian, Lung, Fibroblasts, Cell Line (PMID 34481905)
- Cadmium Chloride affects phosphatidylinositol 3-kinase signaling, in Kidney Tubules, Epithelial Cells, Cell Line, Transformed (PMID 23673518)
- Cadmium Chloride affects phosphatidylserine exposure on apoptotic cell surface, in Kidney Tubules, Proximal, Cell Line, Tumor (PMID 24291162)
- [Cadmium Chloride results in increased abundance of Cadmium] which affects phospholipid metabolic process, in Adipocytes, Cells, Cultured (PMID 35301059)
- [[Cadmium Chloride results in increased abundance of Cadmium] which affects phospholipid metabolic process] which results in decreased abundance of Phosphatidylcholines, in Adipocytes, Cells, Cultured (PMID 35301059)
- [[Cadmium Chloride results in increased abundance of Cadmium] which affects phospholipid metabolic process] which results in increased abundance of phosphatidylethanolamine, in Adipocytes, Cells, Cultured (PMID 35301059)
- 4-phenylbutyric acid inhibits the reaction [Cadmium Chloride results in decreased plasma membrane organization], in Kidney Tubules, Proximal, Epithelial Cells, Cell Line (PMID 30796460)
- Cadmium Chloride results in decreased plasma membrane organization, in Kidney Tubules, Proximal, Epithelial Cells, Cell Line (PMID 30796460)
- NLRP3 protein affects the reaction [Cadmium Chloride results in decreased plasma membrane organization], in Kidney Tubules, Proximal, Epithelial Cells, Cell Line (PMID 30796460)
- SIRT1 protein inhibits the reaction [Cadmium Chloride results in decreased plasma membrane organization], in Kidney Tubules, Proximal, Epithelial Cells, Cell Line (PMID 30796460)
- STF 083010 inhibits the reaction [Cadmium Chloride results in decreased plasma membrane organization], in Kidney Tubules, Proximal, Epithelial Cells, Cell Line (PMID 30796460)
- tyrosyl-valyl-alanyl-aspartic acid fluoromethyl ketone analog inhibits the reaction [Cadmium Chloride results in decreased plasma membrane organization], in Kidney Tubules, Proximal, Epithelial Cells, Cell Line (PMID 30796460)
- Cadmium Chloride results in increased positive regulation of angiogenesis, in Human Umbilical Vein Endothelial Cells (PMID 32783891)
- PTGS2 promotes the reaction [Cadmium Chloride results in increased positive regulation of angiogenesis], in Human Umbilical Vein Endothelial Cells (PMID 32783891)
- 18alpha-glycyrrhetinic acid inhibits the reaction [Cadmium Chloride results in increased positive regulation of apoptotic process], in Kidney Tubules, Proximal, Cell Line (PMID 29444456)
- AKT activator SC79 inhibits the reaction [Cadmium Chloride results in increased positive regulation of apoptotic process], in Kidney Tubules, Proximal, Cell Line (PMID 29444456)
- Cadmium Chloride affects positive regulation of apoptotic process, in Kidney Tubules, Proximal, Cell Line (PMID 24291162)
- Cadmium Chloride affects positive regulation of apoptotic process, in Kidney Tubules, Proximal, Cell Line, Tumor (PMID 24291162)
- Cadmium Chloride results in increased positive regulation of apoptotic process, in Kidney, Cells, Cultured (PMID 24419708)
- Cadmium Chloride results in increased positive regulation of apoptotic process, in Osteoblasts, Cell Line, Tumor (PMID 27558804)
- Cadmium Chloride results in increased positive regulation of apoptotic process, in Kidney Tubules, Proximal, Cell Line (PMID 29444456)
- Cadmium Chloride results in increased positive regulation of apoptotic process, in Kidney Tubules, Proximal, Epithelial Cells, Cell Line (PMID 33813002)
- Cadmium Chloride results in increased positive regulation of apoptotic process, in Chorion, Trophoblasts, Cell Line, Tumor (PMID 37660740)
- Cadmium Chloride results in increased positive regulation of apoptotic process, in Epidermis, Keratinocytes, Cell Line (PMID 38174414)
- Cadmium Chloride results in increased positive regulation of apoptotic process, in Human Umbilical Vein Endothelial Cells (PMID 39778856)
- Cadmium Chloride results in increased positive regulation of apoptotic process, in Kidney, Kidney Tubules, Proximal, Cell Line (PMID 28651161)
- Cadmium Chloride results in increased positive regulation of apoptotic process, in Bone Marrow, Epithelial Cells, Cell Line, Tumor (PMID 26046303)
- CGS 9343B inhibits the reaction [Cadmium Chloride results in increased positive regulation of apoptotic process], in Osteoblasts, Cell Line, Tumor (PMID 27558804)
- GJA1 promotes the reaction [Cadmium Chloride results in increased positive regulation of apoptotic process], in Kidney, Kidney Tubules, Proximal, Cell Line (PMID 28651161)
- KIRA6 inhibits the reaction [Cadmium Chloride results in increased positive regulation of apoptotic process], in Kidney Tubules, Proximal, Epithelial Cells, Cell Line (PMID 33813002)
- Sirolimus inhibits the reaction [Cadmium Chloride results in increased positive regulation of apoptotic process], in Bone Marrow, Epithelial Cells, Cell Line, Tumor (PMID 26046303)
- [Sirolimus results in increased activity of PPP2CA protein] inhibits the reaction [Cadmium Chloride results in increased positive regulation of apoptotic process], in Bone Marrow, Epithelial Cells, Cell Line, Tumor (PMID 26046303)
- STAT3 protein inhibits the reaction [Cadmium Chloride results in increased positive regulation of apoptotic process], in Kidney Tubules, Proximal, Epithelial Cells, Cell Line (PMID 33813002)
- STF 083010 inhibits the reaction [Cadmium Chloride results in increased positive regulation of apoptotic process], in Kidney Tubules, Proximal, Cell Line (PMID 29444456)
- STF 083010 inhibits the reaction [Cadmium Chloride results in increased positive regulation of apoptotic process], in Kidney Tubules, Proximal, Epithelial Cells, Cell Line (PMID 33813002)
- STO 609 promotes the reaction [Cadmium Chloride results in increased positive regulation of apoptotic process], in Osteoblasts, Cell Line, Tumor (PMID 27558804)
- Cadmium Chloride results in decreased positive regulation of ATPase-coupled calcium transmembrane transporter activity (PMID 28721440)
- Dithiothreitol inhibits the reaction [Cadmium Chloride results in decreased positive regulation of ATPase-coupled calcium transmembrane transporter activity] (PMID 28721440)
- Acetylcysteine inhibits the reaction [Cadmium Chloride results in increased positive regulation of autophagosome assembly], in Caco-2 Cells, Autophagosomes (PMID 34580807)
- Cadmium Chloride results in increased positive regulation of autophagosome assembly, in Caco-2 Cells, Autophagosomes (PMID 34580807)
- U 0126 inhibits the reaction [Cadmium Chloride results in increased positive regulation of autophagosome assembly], in Caco-2 Cells, Autophagosomes (PMID 34580807)
- Acetylcysteine inhibits the reaction [Cadmium Chloride results in increased positive regulation of autophagosome maturation], in A549 Cells (PMID 29179951)
- ATG4A protein affects the reaction [Cadmium Chloride results in increased positive regulation of autophagosome maturation], in A549 Cells (PMID 29179951)
- Cadmium Chloride results in increased positive regulation of autophagosome maturation, in A549 Cells (PMID 29179951)
- Cadmium Chloride results in increased positive regulation of canonical Wnt signaling pathway, in Mammary Glands, Human, Cell Line, Tumor (PMID 28527916)
- [Cadmium Chloride results in increased positive regulation of canonical Wnt signaling pathway] which results in increased positive regulation of DNA-binding transcription factor activity, in Mammary Glands, Human, Cell Line, Tumor (PMID 28527916)
- CTNNB1 promotes the reaction [Cadmium Chloride results in increased positive regulation of canonical Wnt signaling pathway], in Mammary Glands, Human, Cell Line, Tumor (PMID 28527916)
- CTNNB1 promotes the reaction [[Cadmium Chloride results in increased positive regulation of canonical Wnt signaling pathway] which results in increased positive regulation of DNA-binding transcription factor activity], in Mammary Glands, Human, Cell Line, Tumor (PMID 28527916)
- N-methyl-3-(1-(4-(piperazin-1-yl)phenyl)-5-(4'-(trifluoromethyl)-(1,1'-biphenyl)-4-yl)-1H-pyrazol-3-yl)propanamide inhibits the reaction [Cadmium Chloride results in increased positive regulation of canonical Wnt signaling pathway], in Mammary Glands, Human, Cell Line, Tumor (PMID 28527916)
- N-methyl-3-(1-(4-(piperazin-1-yl)phenyl)-5-(4'-(trifluoromethyl)-(1,1'-biphenyl)-4-yl)-1H-pyrazol-3-yl)propanamide inhibits the reaction [[Cadmium Chloride results in increased positive regulation of canonical Wnt signaling pathway] which results in increased positive regulation of DNA-binding transcription factor activity], in Mammary Glands, Human, Cell Line, Tumor (PMID 28527916)
- Cadmium Chloride affects positive regulation of cell death, in Kidney Tubules, Epithelial Cells, Cell Line, Transformed (PMID 23673518)
- Cadmium Chloride results in increased positive regulation of cell death, in Hep G2 Cells (PMID 25159133)
- Cadmium Chloride results in increased positive regulation of cell death, in HEK293 Cells (PMID 25374377)
- Cadmium Chloride results in increased positive regulation of cell death, in Kidney Tubules, Proximal, Epithelial Cells, Cell Line (PMID 26259607)
- Cadmium Chloride results in increased positive regulation of cell death, in Bone and Bones, Mesenchymal Stem Cells, Cell Line, Tumor (PMID 28377212)
- Cadmium Chloride results in increased positive regulation of cell death, in Caco-2 Cells (PMID 38401882)
- Cadmium Chloride results in increased positive regulation of cell death, in Human Umbilical Vein Endothelial Cells (PMID 32783891)
- FBXO6 protein inhibits the reaction [Cadmium Chloride results in increased positive regulation of cell death], in HEK293 Cells (PMID 25374377)
- FOXO3 protein affects the reaction [Cadmium Chloride affects positive regulation of cell death], in Kidney Tubules, Epithelial Cells, Cell Line, Transformed (PMID 23673518)
- Glycine inhibits the reaction [[Cadmium Chloride co-treated with Lipopolysaccharides] results in increased positive regulation of cell death], in Human Umbilical Vein Endothelial Cells (PMID 26809137)
